Pathway: L-threonine biosynthesis
Organism: Escherichia coli (strain K12)

Class: Amino-acid biosynthesis

Sub-pathway: L-threonine from L-aspartate
Step 1 of 5: Bifunctional aspartokinase/homoserine dehydrogenase 2, gene metL (b3940), UniProt P00562, EC 2.7.2.4, 1.1.1.3
  L-aspartate 4-semialdehyde + NADPH + H(+) => L-homoserine + NADP(+) [RHEA:15761]
  L-aspartate 4-semialdehyde + NADH + H(+) => L-homoserine + NAD(+) [RHEA:15757]
  L-aspartate + ATP => 4-phospho-L-aspartate + ADP [RHEA:23776]
  Cofactors: a metal cation
  Evidence for the pathway: by similarity
Step 1 of 5: Bifunctional aspartokinase/homoserine dehydrogenase 1, gene thrA (b0002), UniProt P00561, EC 2.7.2.4, 1.1.1.3
  L-aspartate 4-semialdehyde + NADPH + H(+) => L-homoserine + NADP(+) [RHEA:15761]
  L-aspartate 4-semialdehyde + NADH + H(+) => L-homoserine + NAD(+) [RHEA:15757]
  L-aspartate + ATP => 4-phospho-L-aspartate + ADP [RHEA:23776]
  Cofactors: a metal cation
  Regulation: The enzyme activities are regulated allosterically by L-threonine.
  Evidence for the pathway: by similarity
Step 2 of 5: Aspartate-semialdehyde dehydrogenase, gene asd (b3433), UniProt P0A9Q9, EC 1.2.1.11
  L-aspartate 4-semialdehyde + phosphate + NADP(+) = 4-phospho-L-aspartate + NADPH + H(+) [RHEA:24284] PMID:11368768, PMID:6102909
  Regulation: Is inhibited by L- and D-cystine, and by other cystine derivatives, via the formation of a covalently bound cysteine at the active site Cys-135.
  Function: Catalyzes the NADPH-dependent formation of L-aspartate-semialdehyde (L-ASA) by the reductive dephosphorylation of L-aspartyl-4-phosphate.
  Evidence for the pathway: by sequence model
Step 3 of 5: Bifunctional aspartokinase/homoserine dehydrogenase 2, gene metL (b3940), UniProt P00562, EC 2.7.2.4, 1.1.1.3
  L-aspartate 4-semialdehyde + NADPH + H(+) => L-homoserine + NADP(+) [RHEA:15761]
  L-aspartate 4-semialdehyde + NADH + H(+) => L-homoserine + NAD(+) [RHEA:15757]
  L-aspartate + ATP => 4-phospho-L-aspartate + ADP [RHEA:23776]
  Cofactors: a metal cation
  Evidence for the pathway: by similarity
Step 3 of 5: Bifunctional aspartokinase/homoserine dehydrogenase 1, gene thrA (b0002), UniProt P00561, EC 2.7.2.4, 1.1.1.3
  L-aspartate 4-semialdehyde + NADPH + H(+) => L-homoserine + NADP(+) [RHEA:15761]
  L-aspartate 4-semialdehyde + NADH + H(+) => L-homoserine + NAD(+) [RHEA:15757]
  L-aspartate + ATP => 4-phospho-L-aspartate + ADP [RHEA:23776]
  Cofactors: a metal cation
  Regulation: The enzyme activities are regulated allosterically by L-threonine.
  Evidence for the pathway: by similarity
Step 4 of 5: Homoserine kinase, gene thrB (b0003), UniProt P00547, EC 2.7.1.39
  L-homoserine + ATP = O-phospho-L-homoserine + ADP + H(+) [RHEA:13985] PMID:8973190
  Location: Cytoplasm
  Function: Catalyzes the ATP-dependent phosphorylation of L-homoserine to L-homoserine phosphate. Is also able to phosphorylate the hydroxy group on gamma-carbon of L-homoserine analogs when the functional group at the alpha-position is a carboxyl, an ester, or even a hydroxymethyl group. Neither L-threonine nor L-serine are substrates of the enzyme.
Step 5 of 5: Threonine synthase, gene thrC (b0004), UniProt P00934, EC 4.2.3.1
  O-phospho-L-homoserine + H2O = L-threonine + phosphate [RHEA:10840] PMID:7907888
  Cofactors: pyridoxal 5'-phosphate
  Regulation: Is competitively inhibited by L-threo-3-hydroxyhomoserine phosphate.
